A compound

Reactions
Glycoprotein phosphatidylinositol + H2O <=> Phosphatidate + this compound (R04149, EC 3.1.4.50)

This compound is Glycoprotein inositol.
KEGG compound C03121

Comment
Generic compound in reaction hierarchy

Cross-references
PubChem: 6014
